# Stxbp5 (syntaxin binding protein 5 (tomosyn))

Organism: Mus musculus
Source: PhosphoSitePlus regulatory sites

Modified sites with a known effect (3):
- K285 sumoylation: TPHGKQLkDGKKPEP | domain LLGL | process: neural plasticity | PMID 24614299
- K298 sumoylation: EPCKPILkVELKTTR | domain LLGL | process: neural plasticity | PMID 24614299
- K766 sumoylation: LSLPTDLkPDLDVKD | process: neural plasticity | PMID 24614299

Protein type: Vesicle
UniProt: Q8K400
